OptFlux repository model iMH805_775: tRNA charging
Organism: Saccharomyces cerevisiae
38 reactions.

- L-Alanine + ATP + tRNA(Ala) ⇌ L-Alanyl-tRNA(Ala) + AMP + Diphosphate in the cytoplasm. Alanyl-tRNA synthetase (EC 6.1.1.7), no gene assigned. PMID 7761427.
- L-Arginine + ATP + tRNA(Arg) ⇌ AMP + L-Arginyl-tRNA(Arg) + Diphosphate in the cytoplasm. Arginyl-tRNA synthetase (EC 6.1.1.19), no gene assigned.
- L-Arginine + ATP + tRNA(Arg) ⇌ AMP + L-Arginyl-tRNA(Arg) + Diphosphate in the mitochondrion. Arginyl-tRNA synthetase, mitochondrial (EC 6.1.1.19), no gene assigned.
- L-Asparagine + ATP + tRNA(Asn) ⇌ AMP + L-Asparaginyl-tRNA(Asn) + Diphosphate in the cytoplasm. Asparaginyl-tRNA synthetase (EC 6.1.1.22), no gene assigned. PMID 9605503.
- L-Asparagine + ATP + tRNA(Asn) ⇌ AMP + L-Asparaginyl-tRNA(Asn) + Diphosphate in the mitochondrion. asparaginyl-tRNA synthetase, miotchondrial (EC 6.1.1.22), no gene assigned. PMID 9605503.
- L-Aspartate + ATP + tRNA(Asp) ⇌ AMP + L-Aspartyl-tRNA(Asp) + Diphosphate in the cytoplasm. Aspartyl-tRNA synthetase (EC 6.1.1.12), no gene assigned. PMID 3902099.
- L-Aspartate + ATP + tRNA(Asp) ⇌ AMP + L-Aspartyl-tRNA(Asp) + Diphosphate in the mitochondrion. Aspartyl-tRNA synthetase, mitochondrial (EC 6.1.1.12), no gene assigned. PMID 2668951.
- ATP + L-Cysteine + tRNA(Cys) ⇌ AMP + L-Cysteinyl-tRNA(Cys) + Diphosphate in the cytoplasm. Cysteinyl-tRNA synthetase (EC 6.1.1.16), no gene assigned. PMID 9523015.
- ATP + L-Glutamine + tRNA(Gln) ⇌ AMP + L-Glutaminyl-tRNA(Gln) + Diphosphate in the cytoplasm. Glutaminyl-tRNA synthetase (EC 6.1.1.18), no gene assigned. PMID 2991203.
- ATP + L-Glutamate + tRNA(Glu) ⇌ AMP + L-Glutamyl-tRNA(Glu) + Diphosphate in the cytoplasm. Glutamyl-tRNA synthetase (EC 6.1.1.17), no gene assigned.
- ATP + L-Glutamate + tRNA(Glu) ⇌ AMP + L-Glutamyl-tRNA(Glu) + Diphosphate in the mitochondrion. glutamyl-tRNA synthetase, mitochondrial (EC 6.1.1.17), no gene assigned. PMID 7607232.
- ATP + Glycine + tRNA(Gly) ⇌ AMP + Glycyl-tRNA(Gly) + Diphosphate in the cytoplasm. Glycyl-tRNA synthetase (EC 6.1.1.14), no gene assigned. PMID 10874035.
- ATP + Glycine + tRNA(Gly) ⇌ AMP + Glycyl-tRNA(Gly) + Diphosphate in the cytoplasm. Glycyl-tRNA synthetase (EC 6.1.1.14), no gene assigned. PMID 10874035.
- ATP + L-Histidine + tRNA(His) ⇌ AMP + L-Histidyl-tRNA(His) + Diphosphate in the cytoplasm. Histidyl-tRNA synthetase (EC 6.1.1.21), no gene assigned. PMID 1459448.
- ATP + L-Histidine + tRNA(His) ⇌ AMP + L-Histidyl-tRNA(His) + Diphosphate in the mitochondrion. histidyl-tRNA synthetase, mitochondrial (EC 6.1.1.21), no gene assigned. PMID 1459448.
- ATP + L-Isoleucine + tRNA(Ile) ⇌ AMP + L-Isoleucyl-tRNA(Ile) + Diphosphate in the cytoplasm. Isoleucyl-tRNA synthetase (EC 6.1.1.5), no gene assigned. PMID 7619074.
- ATP + L-Isoleucine + tRNA(Ile) ⇌ AMP + L-Isoleucyl-tRNA(Ile) + Diphosphate in the mitochondrion. isoleucyl-tRNA synthetase, mitochondrial (EC 6.1.1.5), no gene assigned. PMID 7607232.
- ATP + L-Leucine + tRNA(Leu) ⇌ AMP + L-Leucyl-tRNA(Leu) + Diphosphate in the cytoplasm. Leucyl-tRNA synthetase (EC 6.1.1.4), no gene assigned. PMID 9742237.
- ATP + L-Leucine + tRNA(Leu) ⇌ AMP + L-Leucyl-tRNA(Leu) + Diphosphate in the mitochondrion. leucyl-tRNA synthetase, mitochondrial (EC 6.1.1.4), no gene assigned. PMID 1990003.
- ATP + L-Lysine + tRNA(Lys) ⇌ AMP + L-Lysine-tRNA (Lys) + Diphosphate in the cytoplasm. Lysyl-tRNA synthetase (EC 6.1.1.6), no gene assigned. PMID 2903861.
- ATP + L-Lysine + tRNA(Lys) ⇌ AMP + L-Lysine-tRNA (Lys) + Diphosphate in the mitochondrion. Lysyl-tRNA synthetase, mitochondrial (EC 6.1.1.6), no gene assigned. PMID 2016746.
- ATP + L-Methionine + tRNA(Met) ⇌ AMP + L-Methionyl-tRNA (Met) + Diphosphate in the cytoplasm. Methionyl-tRNA synthetase (EC 6.1.1.10), no gene assigned. PMID 6304034.
- ATP + L-Methionine + tRNA(Met) ⇌ AMP + L-Methionyl-tRNA (Met) + Diphosphate in the mitochondrion. methionyl-tRNA synthetase, mitochondrial (EC 6.1.1.10), no gene assigned. PMID 2645139.
- 10-Formyltetrahydrofolate + L-Methionyl-tRNA (Met) ⇌ N-Formylmethionyl-tRNA + H+ + 5,6,7,8-Tetrahydrofolate in the mitochondrion. Methionyl-tRNA formyltransferase, mitochondrial (EC 2.1.2.9), no gene assigned.
- ATP + L-Phenylalanine + tRNA(Phe) ⇌ AMP + L-Phenylalanyl-tRNA(Phe) + Diphosphate in the cytoplasm. Phenylalanyl-tRNA synthetase (EC 6.1.1.20), no gene assigned. PMID 3049607.
- ATP + L-Phenylalanine + tRNA(Phe) ⇌ AMP + L-Phenylalanyl-tRNA(Phe) + Diphosphate in the mitochondrion. phenylalanyl-tRNA synthetase, mitochondrial (EC 6.1.1.20), no gene assigned. PMID 3029120.
- ATP + L-Proline + tRNA(Pro) ⇌ AMP + Diphosphate + L-Prolyl-tRNA(Pro) in the cytoplasm. Prolyl-tRNA synthetase (EC 6.1.1.15), no gene assigned.
- ATP + L-Proline + tRNA(Pro) ⇌ AMP + Diphosphate + L-Prolyl-tRNA(Pro) in the cytoplasm. Prolyl-tRNA synthetase (EC 6.1.1.15), no gene assigned.
- ATP + L-Serine + tRNA(Ser) ⇌ AMP + Diphosphate + L-Seryl-tRNA(Ser) in the cytoplasm. Seryl-tRNA synthetase (EC 6.1.1.11), no gene assigned. PMID 3031581.
- ATP + L-Serine + tRNA(Ser) ⇌ AMP + Diphosphate + L-Seryl-tRNA(Ser) in the cytoplasm. Seryl-tRNA synthetase (EC 6.1.1.11), no gene assigned. PMID 3031581.
- ATP + L-Threonine + tRNA(Thr) ⇌ AMP + Diphosphate + L-Threonyl-tRNA(Thr) in the cytoplasm. Threonyl-tRNA synthetase (EC 6.1.1.3), no gene assigned. PMID 2995918.
- ATP + L-Threonine + tRNA(Thr) ⇌ AMP + Diphosphate + L-Threonyl-tRNA(Thr) in the mitochondrion. threonyl-tRNA synthetase, mitochondrial (EC 6.1.1.3), no gene assigned. PMID 2999113.
- ATP + tRNA(Trp) + L-Tryptophan ⇌ AMP + Diphosphate + L-Tryptophanyl-tRNA(Trp) in the cytoplasm. Tryptophanyl-tRNA synthetase (EC 6.1.1.2), no gene assigned. PMID 9046085.
- ATP + tRNA(Trp) + L-Tryptophan ⇌ AMP + Diphosphate + L-Tryptophanyl-tRNA(Trp) in the mitochondrion. Tryptophanyl-tRNA synthetase, mitochondrial (EC 6.1.1.2), no gene assigned. PMID 2999114.
- ATP + tRNA(Tyr) + L-Tyrosine ⇌ AMP + Diphosphate + L-Tyrosyl-tRNA(Tyr) in the cytoplasm. tyrosyl-tRNA synthetase (EC 6.1.1.1), no gene assigned. PMID 8509419.
- ATP + tRNA(Tyr) + L-Tyrosine ⇌ AMP + Diphosphate + L-Tyrosyl-tRNA(Tyr) in the mitochondrion. tyrosyl-tRNA synthetase, mitochondrial (EC 6.1.1.1), no gene assigned. PMID 3315228.
- ATP + tRNA(Val) + L-Valine ⇌ AMP + Diphosphate + L-Valyl-tRNA(Val) in the cytoplasm. Valyl-tRNA synthetase (EC 6.1.1.9), no gene assigned. PMID 3294828.
- ATP + tRNA(Val) + L-Valine ⇌ AMP + Diphosphate + L-Valyl-tRNA(Val) in the mitochondrion. valyl-tRNA synthetase, mitochondrial (EC 6.1.1.9), no gene assigned. PMID 3294828.